Curated chemical-gene interactions, Comparative Toxicogenomics Database
Organism: Sus scrofa

Effects on cell and tissue processes:
- [Bungarotoxins affects metabolic process] which results in decreased abundance of the compound, in Serum (PMID 34343594)

Compound: N-isovalerylglycine (MeSH C005916)
